Bromhexine
KEGG drug group DG01070

## Members
D07542  Bromhexine (INN)
D01778  Bromhexine hydrochloride (JP18/USAN)  <JP>

## Comment
ATC code: R05CB02
